Permethrin
Rhipicephalus microplus, Comparative Toxicogenomics Database, MeSH D026023

Interactions in context:
- ALPHA-EST9 protein results in decreased susceptibility to Permethrin (PMID 12349861)
- ALPHA-EST9 protein results in increased hydrolysis of and results in decreased susceptibility to Permethrin (PMID 12403427, 14570139)
